Measured equilibrium constants and enthalpies of enzyme-catalysed reactions
adenine(aq) + 5-phospho--D-ribose 1-diphosphate(aq) = AMP(aq) + pyrophosphate(aq)
  Kim Y.-A.; King M.T.; Teague W.E. Jr.; Rufo G.A. Jr.; Veech R.L.; Passonneau J.V.; Am. J. Physiol.; 262 E344 (1992). Method: spectrophotometry and fluorimetry. Buffer: {Tris (0.025 mol dm-3) + HCl} and {(Na2HPO4 + NaH2PO4) (0.060 mol dm-3)}.
  - K' 2000, T 311.15 K, pH 7.4, pMg 3, I 0.25 M, rating A
adenine(aq) + 5-phospho--D-ribose 1-diphosphate(aq) = AMP(aq) + pyrophosphate(aq)
  Hori M.; Henderson J.F.; J. Biol. Chem.; 241 3404 (1966). Buffer: Tris (0.2 mol dm-3) + HCl.
  - K' 290, T 303.15 K, pH 7.4, rating C
AMP(aq) + pyrophosphate(aq) = adenine(aq) + 5-phospho--D-ribose 1-diphosphate(aq)
  Hori M.; Henderson J.F.; J. Biol. Chem.; 241 3404 (1966). Method: radioactivity.
  - K' 0.0035, T 303.15 K, pH 7.4, rating C

Thermodynamics of the reactions of adenine phosphoribosyltransferase (EC 2.4.2.7), NIST TECRDB.